Olfr1124 (MGI:MGI:3030958)
Organism: Mus musculus
Type: Gene Ontology causal activity model

Annotated activities:
- Or10ag58 acts causally upstream of or within sensory perception of smell [sequence alignment: PMID 14611657]
- Or10ag58 acts causally upstream of or within G protein-coupled receptor signaling pathway [sequence alignment: PMID 14611657]
- Or10ag58 has olfactory receptor activity [sequence alignment: PMID 14611657]
Other statements:
- Or10ag58 (located in membrane) [sequence alignment: PMID 14611657]